A mathematical model

Compartments: cell (size 1)

Species
- H3_DNA: symbol DNA; fixed
- H3_RNA: symbol RNA; initial 5.7e+08
- H3_Protein: symbol Prot; initial 1.33e+12

Reactions
1. v1: (nothing) => H3_RNA
   modifier: H3_DNA
   rate = DNA * kRs * ng
2. v2: H3_RNA => (nothing)
   rate = kRd * RNA
3. v3: (nothing) => H3_Protein
   modifier: H3_RNA (raises the rate)
   rate = kPs * RNA
4. v4: H3_Protein => (nothing)
   rate = kPd * Prot

Rules and equations
- kRs = {540 if time < 11.35; otherwise 540 / ktranscriptionattenuation}
- DNA = {2 if time < 0.917; otherwise {42.7183^(1.188 * (time - 1.5)) if nfac = 0 or time < 8.1; otherwise 1000 * (10.1 + 12.1 * (time - 8.1) + 4.02 * (time - 8.1)^coef / 100000)}}

Parameters
kRd = 0.231; kPs = 343; kPd = 0.0077; mProt = 15300; mDNA = 3.15e-12; wfr = 0.236; nA = 6.02e+23; ktranscriptionattenuation = 14; coef = 3.6; nfac = 1; ng = 50

This is Koster1988_Histone_Expression (BioModels MODEL5954483266).

Publication: PMID 3267765

This model is described in the article:
Kinetics of histone gene expression during early development of Xenopus laevis.
Koster JG, Destrée OH and Westerhoff HV. J Theor Biol. 1988 Nov 21;135(2):139-67. PMID: 3267765
Abstract:
Using literature data for transcriptional and translational rate constants, gene copy numbers, DNA concentrations, and stability constants, we have calculated the expected concentrations of histones and histone mRNA during embryogenesis of Xenopus laevis. The results led us to conclude that: (i) for X. laevis the gene copy number of the histone genes is too low to ensure the synthesis of sufficient histones during very early development, inheritance from the oocyte of either histone protein or histone mRNA (but not necessarily both) is necessary; (ii) from the known storage of histones in the oocyte and the rates of histone synthesis determined by Adamson and Woodland (1977), there would be sufficient histones to structure the newly synthesized DNA up to gastrulation but not thereafter (these empirical rates of histone synthesis may be underestimates); (iii) on the other hand, the amount of H3 mRNA recently observed during early embryogenesis (Koster, 1987, Koster et al., 1988) could direct a higher and sufficient synthesis of H3 protein, also after gastrulation. We present a quantitative model that accounts both for the observed H3 mRNA concentration as a function of time during embryogenesis and for the synthesis of sufficient histones to structure the DNA throughout early embryogenesis. The model suggests that X. laevis exhibits a major (i.e. some 14-fold) reduction in transcription of histone genes approximately 11 hours after fertilization. This reduction could be due to a decrease in the number of transcribed histone genes, a decreased rate constant of transcription with continued transcription of all the histone genes, and/or a reduction in the time during the cell cycle in which histone mRNA synthesis takes place. Alternatively, the histone mRNA stability might decrease approximately 16-fold 11 hours after fertilization.